Candidate Homo sapiens genes, from OCR of the figure and alias matching: AR, CYP11A1, CYP17A1, FOXA1, NCOR1, NCOR2

Caption: Canonical AR in castration-resistant prostate cancer. Common alterations in AR, including AR amplification or overexpression, AR mutations and truncated AR lacking ligand-binding domains (ARΔLBD), can increase its sensitivity to very low levels of androgens or lead to constitutive activation of AR signaling. There are two possible ways for the initial substrates to convert to intratumoral DHT in CRPC. The first way is that androgens are synthesized intratumorally via the de novo route and the second is that androgens are converted from adrenal androgens. Genomic and transcriptomic alterations in AR pathway coregulators are also associated with resistance to AR-targeted therapies in CRPC.
Paper: Molecular Basis of Prostate Cancer and Natural Products as Potential Chemotherapeutic and Chemopreventive Agents. Bingke Bai, et al. Front Pharmacol. 2021;12:738235. PMC8495205, F1
Pathway figure: Molecular Basis of Prostate Cancer and Natural Products as Potential Chemotherapeutic and Chemopreventive Agents
